Organism: Syntrophomonas wolfei subsp. wolfei (strain DSM 2245B / Goettingen)

Sub-pathway: L-glutamate 5-semialdehyde from L-glutamate
Step 2 of 2: Gamma-glutamyl phosphate reductase, gene proA (Swol_1607), UniProt Q0AWJ6, EC 1.2.1.41
  L-glutamate 5-semialdehyde + phosphate + NADP(+) = L-glutamyl 5-phosphate + NADPH + H(+) [RHEA:19541]
  Location: Cytoplasm
  Function: Catalyzes the NADPH-dependent reduction of L-glutamate 5-phosphate into L-glutamate 5-semialdehyde and phosphate. The product spontaneously undergoes cyclization to form 1-pyrroline-5-carboxylate.
  Evidence for the pathway: by sequence model

Pathway: L-proline biosynthesis (amino-acid biosynthesis) in Syntrophomonas wolfei subsp. wolfei (strain DSM 2245B / Goettingen).
